satb1b (ZFIN:ZDB-GENE-030131-7105)
Organism: Danio rerio
Type: Gene Ontology causal activity model

Annotated activities:
- satb1b acts causally upstream of or within myeloid cell differentiation [mutant phenotype: PMID 25010335]
- satb1b acts causally upstream of or within neutrophil differentiation [mutant phenotype: PMID 25010335]